Curated chemical-gene interactions, Comparative Toxicogenomics Database
Organism: Mus musculus

Effects on cell and tissue processes:
- the compound results in increased DNA catabolic process, endonucleolytic, in Bone Marrow Cells (PMID 32312157)
- the compound results in increased micronucleus organization, in Bone Marrow Cells (PMID 32312157)

Compound: triflumuron (MeSH C023957)
